Organism: Gloeobacter violaceus (strain ATCC 29082 / PCC 7421)

Member: Glutamyl-tRNA reductase, gene hemA (glr1218), UniProt Q7NLA8, EC 1.2.1.70
  (S)-4-amino-5-oxopentanoate + tRNA(Glu) + NADP(+) = L-glutamyl-tRNA(Glu) + NADPH + H(+) [RHEA:12344]
  Function: Catalyzes the NADPH-dependent reduction of glutamyl-tRNA(Glu) to glutamate 1-semialdehyde (GSA).
  Evidence for the pathway: by sequence model
Member: Porphobilinogen deaminase, gene hemC (glr3212), UniProt Q7NGF7, EC 2.5.1.61
  4 porphobilinogen + H2O = hydroxymethylbilane + 4 NH4(+) [RHEA:13185]
  Cofactors: dipyrromethane
  Function: Tetrapolymerization of the monopyrrole PBG into the hydroxymethylbilane pre-uroporphyrinogen in several discrete steps.
  Evidence for the pathway: by sequence model
Member: Glutamate-1-semialdehyde 2,1-aminomutase, gene hemL (glr0071), UniProt Q7NPI4, EC 5.4.3.8
  (S)-4-amino-5-oxopentanoate = 5-aminolevulinate [RHEA:14265]
  Cofactors: pyridoxal 5'-phosphate
  Location: Cytoplasm
  Evidence for the pathway: by sequence model

Pathway: chlorophyll biosynthesis (porphyrin-containing compound metabolism) in Gloeobacter violaceus (strain ATCC 29082 / PCC 7421).
